Fluocortin
KEGG compound C21553

## Properties
* Formula: C22H27FO5
* Exact mass: 390.1843
* Mol weight: 390.44

## Comment
* Same as: D07972

## Cross-references
* CAS: 33124-50-4
* PubChem: 336445191
